Chlorophyll biosynthesis in Chlorobaculum tepidum (strain ATCC 49652 / DSM 12025 / NBRC 103806 / TLS) (Chlorobium tepidum)

Class: Porphyrin-containing compound metabolism

Member: Glutamyl-tRNA reductase, gene hemA (CT1426), UniProt Q93ST4, EC 1.2.1.70
  (S)-4-amino-5-oxopentanoate + tRNA(Glu) + NADP(+) = L-glutamyl-tRNA(Glu) + NADPH + H(+) [RHEA:12344]
  Evidence for the pathway: by sequence model
Member: Porphobilinogen deaminase, gene hemC (CT1427), UniProt Q8KCJ4, EC 2.5.1.61
  4 porphobilinogen + H2O = hydroxymethylbilane + 4 NH4(+) [RHEA:13185]
  Cofactors: dipyrromethane
  Evidence for the pathway: by sequence model
Member: Glutamate-1-semialdehyde 2,1-aminomutase, gene hemL (CT2099), UniProt Q8KAQ7, EC 5.4.3.8
  (S)-4-amino-5-oxopentanoate = 5-aminolevulinate [RHEA:14265]
  Cofactors: pyridoxal 5'-phosphate
  Location: Cytoplasm
  Evidence for the pathway: by sequence model
